Sphingolipid Metabolism (SMP0000034, PW000148)

Organism: Homo sapiens
Category: Metabolite Pathway / Metabolic

Description
The sphingolipid metabolism pathway depicted here describes the synthesis of sphingolipids which include sphingomyelins, ceramides, phosphoceramides, glucosylceramides, galactosylceramides, sulfagalactosylceramides, lactosylceramides, and various other ceramides. The core of a sphingolipid is the long-chain amino alcohol called sphingosine. Amino acylation, with a long-chain fatty acid, at the 2-carbon position of sphingosine yields a ceramide. Sphingolipids are a component of all membranes but are particularly abundant in the myelin sheath. De novo sphingolipid synthesis begins at the cytoplasmic side of the ER (endoplasmic reticulum) with the formation of 3-keto-dihydrosphingosine (also known as 3-ketosphinganine) by the enzyme known as serine palmitoyltransferase (SPT). The preferred substrates for this reaction are palmitoyl-CoA and serine. Next, 3-keto-dihydrosphingosine is reduced to form dihydrosphingosine (also known as sphinganine) via the enzyme 3-ketodihydrosphingosine reductase (KDHR), which is also known as 3-ketosphinganine reductase. Dihydrosphingosine (sphinganine) is acylated by the action of several dihydroceramide synthases (CerS) to form dihydroceramide. Dihydroceramide is then desaturated in the original palmitic portion of the lipid via dihydroceramide desaturase 1 (DES1) to form ceramide. Following the conversion to ceramide, sphingosine is released via the action of ceramidase. Sphingosine can be re-converted into a ceramide by condensation with an acyl-CoA catalyzed by the various CerS enzymes. Ceramide may be phosphorylated by ceramide kinase to form ceramide-1-phosphate. Alternatively, it may be glycosylated by glucosylceramide synthase (to form a glucosylceramide) or galactosylceramide synthase (to form a galactosylceramide). Additionally, it can be converted to sphingomyelin by the addition of a phosphorylcholine headgroup by sphingomyelin synthase (SMS). Sphingomyelins are the only sphingolipids that are phospholipids. Diacylglycerol is also generated via this process. Alternately, ceramide may be broken down by a ceramidase to form sphingosine. Sphingosine may be phosphorylated to form sphingosine-1-phosphate, which may, in turn, be dephosphorylated to regenerate sphingosine. Sphingolipid catabolism allows the reversion of these metabolites to ceramide. The complex glycosphingolipids are hydrolyzed to glucosylceramide and galactosylceramide. These lipids are then hydrolyzed by beta-glucosidases and beta-galactosidases to regenerate ceramide. Similarly, sphingomyelins may be broken down by sphingomyelinase to create ceramides and phosphocholine. The only route by which sphingolipids are converted into non-sphingolipids is through sphingosine-1-phosphate lyase. This forms ethanolamine phosphate and hexadecenal.

Steps
1. Palmityl-CoA + L-Serine => 3-Dehydrosphinganine + Carbon dioxide; catalyst: Serine palmitoyltransferase 1 (SPTLC2, SPTLC1); EC 2.3.1.50; in Cytosol
2. Dihydroceramide => Sphinganine; catalyst: Alkaline ceramidase 3 (ACER3); EC 3.5.1.-; in Cytosol
3. Sphinganine + NADPH => 3-Dehydrosphinganine + NADP; catalyst: 3-ketodihydrosphingosine reductase (KDSR); EC 1.1.1.102; in Cytosol
4. Sphinganine + Adenosine triphosphate => Adenosine diphosphate + Sphinganine 1-phosphate; catalyst: Sphingosine kinase 2 (SPHK2); EC 2.7.1.91; in Cytosol
5. Sphinganine 1-phosphate + Adenosine diphosphate => Adenosine triphosphate + Sphinganine; catalyst: Sphingosine-1-phosphate phosphatase 2 (SGPP2); EC 3.1.3.-; in Endoplasmic Reticulum
6. Sphinganine 1-phosphate + Water => Phosphate + Sphinganine; catalyst: Lipid phosphate phosphohydrolase 1 (PLPP1); EC 3.1.3.4; in Cell Membrane
7. Sphinganine 1-phosphate => Palmitaldehyde + O-Phosphoethanolamine; catalyst: Sphingosine-1-phosphate lyase 1 (SGPL1); EC 4.1.2.27; in Endoplasmic Reticulum Membrane
8. Dihydroceramide => Ceramide (d18:1/18:0); catalyst: Sphingolipid delta(4)-desaturase/C4-hydroxylase DES2 (DEGS2); in Endoplasmic Reticulum Membrane
9. Adenosine triphosphate + Ceramide (d18:1/18:0) => Adenosine diphosphate + CerP(d18:1/18:0); catalyst: Ceramide kinase (CERK); EC 2.7.1.138; in Cell Membrane
10. CerP(d18:1/18:0) + Water => Phosphate + Ceramide (d18:1/18:0); catalyst: Lipid phosphate phosphohydrolase 1 (PLPP1); EC 3.1.3.4; in Cell Membrane
11. Water + Ceramide (d18:1/18:0) => Sphingosine; catalyst: Alkaline ceramidase 1 (ACER1); EC 3.5.1.23; in Endoplasmic Reticulum Membrane
12. Phosphate + Sphingosine => Sphingosine 1-phosphate + Water; catalyst: Lipid phosphate phosphohydrolase 1 (PLPP1); EC 3.1.3.4; in Cell Membrane
13. Sphingosine 1-phosphate + Adenosine diphosphate => Sphingosine + Adenosine triphosphate; catalyst: Sphingosine-1-phosphate phosphatase 2 (SGPP2); EC 3.1.3.-; in Endoplasmic Reticulum Membrane
14. Sphingosine + Adenosine triphosphate => Sphingosine 1-phosphate + Adenosine diphosphate; catalyst: Sphingosine kinase 2 (SPHK2); EC 2.7.1.91; in Endoplasmic Reticulum Membrane
15. Sphingosine 1-phosphate => Palmitaldehyde + O-Phosphoethanolamine; catalyst: Sphingosine-1-phosphate lyase 1 (SGPL1); EC 4.1.2.27; in Endoplasmic Reticulum Membrane
16. Ceramide (d18:1/18:0) + Uridine diphosphate glucose => Glucosylceramide (d18:1/18:0) + Uridine 5'-diphosphate; catalyst: Ceramide glucosyltransferase (UGCG); EC 2.4.1.80; in Endoplasmic Reticulum Membrane
17. Water + Glucosylceramide (d18:1/18:0) => D-Glucose + Ceramide (d18:1/18:0); catalyst: Glucosylceramidase (GBA1); EC 3.2.1.45; in Lysosome
18. Ceramide (d18:1/18:0) => Galactosylceramide (d18:1/18:0); catalyst: 2-hydroxyacylsphingosine 1-beta-galactosyltransferase (UGT8); EC 2.4.1.45; in Endoplasmic Reticulum Membrane
19. Galactosylceramide (d18:1/18:0) => Ceramide (d18:1/18:0); catalyst: Galactocerebrosidase (GALC); EC 3.2.1.46; in Lysosome
20. Ceramide (d18:1/18:0) + PC(15:0/18:2(9Z,12Z)) => SM(d18:1/18:0) + Galactosylglycerol; catalyst: Phosphatidylcholine:ceramide cholinephosphotransferase 1 (SGMS1); EC 2.7.8.27; in Golgi apparatus
21. Water + SM(d18:1/18:0) => Ceramide (d18:1/18:0) + Phosphorylcholine; catalyst: Ectonucleotide pyrophosphatase/phosphodiesterase family member 7 (ENPP7); EC 3.1.4.12; in Golgi apparatus
22. Ceramide (d18:1/18:0) => CerP(d18:1/18:0); catalyst: Sphingosine-1-phosphate phosphatase 2 (SGPP2); EC 3.1.3.-; in Endoplasmic Reticulum Membrane
23. Galactosylceramide (d18:1/18:0) => N-Acetylneuraminyl-galactosylceramide (d18:1/18:0); catalyst: Sialidase-3 (NEU3); EC 3.2.1.18; in Endoplasmic Reticulum
24. Phosphoadenosine phosphosulfate + Galactosylceramide (d18:1/18:0) => 3-O-Sulfogalactosylceramide (d18:1/18:0) + Adenosine 3',5'-diphosphate; catalyst: Galactosylceramide sulfotransferase (GAL3ST1); EC 2.8.2.11; in Golgi apparatus
25. Water + 3-O-Sulfogalactosylceramide (d18:1/18:0) => Galactosylceramide (d18:1/18:0) + Sulfate; catalyst: Arylsulfatase A (ARSA); EC 3.1.6.8; in Lysosome
26. Glucosylceramide (d18:1/18:0) + Uridine diphosphate glucose => Uridine 5'-diphosphate + Lactosylceramide (d18:1/18:0); catalyst: Beta-1,4-galactosyltransferase 6 (B4GALT6); in Golgi apparatus
27. Lactosylceramide (d18:1/18:0) => Glucosylceramide (d18:1/18:0); catalyst: Beta-galactosidase (GLB1); EC 3.2.1.23; in Cytosol
28. Galabiosylceramide (d18:1/18:0) + Phosphoadenosine phosphosulfate => Galabiosylceramide sulfate (d18:1/18:0) + Adenosine 3',5'-diphosphate; catalyst: Galactosylceramide sulfotransferase (GAL3ST1); EC 2.8.2.11; in Golgi apparatus
29. Galabiosylceramide (d18:1/18:0) => Galactosylceramide (d18:1/18:0) + D-Galactose; catalyst: Alpha-galactosidase A (GLA); EC 3.2.1.22; in Lysosome

Linked pathways
Glycine and Serine Metabolism (SMP0000004) via L-Serine

Proteins
Lipid phosphate phosphohydrolase 1 (PLPP1, O14494); Galactocerebrosidase (GALC, P54803); Arylsulfatase A (ARSA, P15289); Sialidase-3 (NEU3, Q9UQ49); Galactosylceramide sulfotransferase (GAL3ST1, Q99999); Ceramide glucosyltransferase (UGCG, Q16739); Glucosylceramidase (GBA1, P04062); Alpha-galactosidase A (GLA, P06280); Sphingosine-1-phosphate lyase 1 (SGPL1, O95470); Beta-1,4-galactosyltransferase 6 (B4GALT6, Q9UBX8); Alkaline ceramidase 3 (ACER3, Q9NUN7); Sphingolipid delta(4)-desaturase/C4-hydroxylase DES2 (DEGS2, Q6QHC5); Ceramide kinase (CERK, Q8TCT0); Serine palmitoyltransferase 1 (SPTLC1, O15269); Serine palmitoyltransferase 2 (SPTLC2, O15270); Alkaline ceramidase 1 (ACER1, Q8TDN7); Phosphatidylcholine:ceramide cholinephosphotransferase 1 (SGMS1, Q86VZ5); 3-ketodihydrosphingosine reductase (KDSR, Q06136); Sphingosine kinase 2 (SPHK2, Q9NRA0); Ectonucleotide pyrophosphatase/phosphodiesterase family member 7 (ENPP7, Q6UWV6); Beta-galactosidase (GLB1, P16278); 2-hydroxyacylsphingosine 1-beta-galactosyltransferase (UGT8, Q16880); Sphingosine-1-phosphate phosphatase 2 (SGPP2, Q8IWX5)

Metabolites
3-Dehydrosphinganine; 3-O-Sulfogalactosylceramide (d18:1/18:0); Adenosine 3',5'-diphosphate; Adenosine diphosphate; Adenosine triphosphate; Carbon dioxide; CerP(d18:1/18:0); Ceramide (d18:1/18:0); D-Galactose; D-Glucose; Dihydroceramide; Galabiosylceramide (d18:1/18:0); Galabiosylceramide sulfate (d18:1/18:0); Galactosylceramide (d18:1/18:0); Galactosylglycerol; Glucosylceramide (d18:1/18:0); L-Serine; Lactosylceramide (d18:1/18:0); N-Acetylneuraminyl-galactosylceramide (d18:1/18:0); NADP; NADPH; O-Phosphoethanolamine; PC(15:0/18:2(9Z,12Z)); Palmitaldehyde; Palmityl-CoA; Phosphate; Phosphoadenosine phosphosulfate; Phosphorylcholine; SM(d18:1/18:0); Sphinganine; Sphinganine 1-phosphate; Sphingosine; Sphingosine 1-phosphate; Sulfate; Uridine 5'-diphosphate; Uridine diphosphate glucose; Water

References
PMID 20920666, PMID 9363775, PMID 9628581, PMID 11242114, PMID 23629659, PMID 15037712, PMID 8417785